Relations of Homo sapiens SOWAHA in Comparative Toxicogenomics Database, through Pathway Commons

SOWAHA is affected by 17beta-estradiol [PMID 20106945]; 3,4-dichloroaniline [PMID 24172598]; N-methyl-4-phenylpyridinium [PMID 24810058]; Resveratrol [PMID 23557933]; aflatoxin B1 [PMID 20106945, 22100608, 27153756]; benzo[a]pyrene [PMID 26238291, 27901495, 32234424]; bisphenol A [PMID 25181051, 31715268]; butanal [PMID 26079696]; caffeine [PMID 31195006, 35688186]; calcitriol [PMID 16002434]; cyclosporin A [PMID 20106945, 27989131]; diuron [PMID 24172598]; nickel atom [PMID 25583101]; paracetamol [PMID 29067470]; silicon dioxide [PMID 25895662]; sodium arsenite [PMID 29301061]; urethane [PMID 28818685]; valproic acid [PMID 23179753, 24935251, 25979313, 28001369, 29154799].